One subsystem of Pseudomonas aeruginosa PA14 (BioModels MODEL2205090001), a genome-scale metabolic model of Pseudomonas aeruginosa UCBPP-PA14: 4 reactions and 9 genes.
The model assigns no subsystems; reactions are grouped by the KEGG pathway of their KEGG reaction, so a group may be only a fragment of its pathway.

reaction | equation | compartment | EC | gene rule | PMID
3-hydroxyacyl-CoA dehydratase (3-hydroxybutanoyl-CoA) | (S)-3-Hydroxybutanoyl-CoA <=> Crotonoyl-CoA + H2O | cytosol | 4.2.1.55, 4.2.1.150, 4.2.1.17, 1.1.1.35, 5.1.2.3, 5.3.3.8 | PA14_25080 or PA14_68530 or PA14_54640 or PA14_42080 or PA14_41950 or PA14_56250 | -
Vanillateoxygen oxidoreductase  demethylating | H+ + NADH + O2 + Vanillate => Formaldehyde + H2O + NAD+ + 3,4-Dihydroxybenzoate | cytosol | 1.14.13.82 | PA14_64800 and PA14_64810 | -
Benzoate CoA ligase | ATP + CoA + 4 H+ + Benzoate => AMP + Diphosphate + Benzoyl-CoA | cytosol | 6.2.1.25, 6.2.1.32 | PA14_51430 | -
4-hydroxybenzoate--coenzyme A ligase | 4-Hydroxybenzoate + ATP + CoA => AMP + Diphosphate + 4 hydroxybenoyl CoA | cytosol | 6.2.1.27, 6.2.1.32 | PA14_51430 | -

Subsystem: Aminobenzoate degradation